Organism: Sulfurihydrogenibium sp. (strain YO3AOP1)

Member: S-adenosylmethionine:tRNA ribosyltransferase-isomerase, gene queA (SYO3AOP1_0236), UniProt B2V7F8, EC 2.4.99.17
  7-aminomethyl-7-carbaguanosine(34) in tRNA + S-adenosyl-L-methionine = epoxyqueuosine(34) in tRNA + adenine + L-methionine + 2 H(+) [RHEA:32155]
  Location: Cytoplasm
  Function: Transfers and isomerizes the ribose moiety from AdoMet to the 7-aminomethyl group of 7-deazaguanine (preQ1-tRNA) to give epoxyqueuosine (oQ-tRNA).
  Evidence for the pathway: by sequence model

Pathway: tRNA-queuosine biosynthesis (trna modification) in Sulfurihydrogenibium sp. (strain YO3AOP1).
